Cfp (MGI:MGI:97545)
Organism: Mus musculus
Type: Gene Ontology causal activity model

Annotated activities:
- Cfp acts in complement activation, alternative pathway [PMID 18292556]
Other statements:
- Cfp (located in extracellular region) [PMID 18292556]
- Cfp (located in secretory granule (part of mast cell)) [PMID 18292556]